Pathway figure: Cytokine signaling inhibition on inflammation-driven tissue remodeling
Paper: Effects of cytokine signaling inhibition on inflammation-driven tissue remodeling. Rebecca Bignold, et al. Curr Res Pharmacol Drug Discov. 2021;2:100023. PMC8663982, F4
Automatic matches of the figure's words to Homo sapiens gene names (unchecked): STAT1, ELK1, STAT3

Caption: IL-6 signaling pathways in fibrosis and the mechanism of action of IL-6 pathway inhibitors.
